Sonic Hedgehog
Organism: Homo sapiens
SIGNOR pathway: SIGNOR-Hedgehog

Hedgehog (Hh) signaling is fundamental during embryonic patterning and postnatal physiology.

Causal relations, from stimulus to outcome:
IHH (Indian hedgehog protein) [extracellular] down-regulates the activity of PTCH1 [receptor] by binding.
  Evidence (PMID 9811851; Homo sapiens, skin): Biochemical analysis of ptch and ptch2 shows that they both bind to all hedgehog family members with similar affinity and that they can form a complex with smo.Current models suggest that binding of Shh to PTCH prevents the normal inhibition of the seven-transmembrane-protein Smoothened (SMO) by PTCH.

SHH (Sonic hedgehog protein) [extracellular] down-regulates the activity of PTCH1 [receptor] by binding.
  Evidence (PMID 15618519; Homo sapiens): Binding of sonic hedgehog (shh) to patched (ptc) relieves the latter's tonic smoothened (smo), a receptor that spans the cell membrane seven times. .Ptch Exists in vertebrates as two isoforms, ptch1 and ptch2, which seem to be equivalent in terms of binding the three hh isoforms.
  Evidence (PMID 9811851; Homo sapiens, skin): Biochemical analysis of ptch and ptch2 shows that they both bind to all hedgehog family members with similar affinity and that they can form a complex with smo.Current models suggest that binding of Shh to PTCH prevents the normal inhibition of the seven-transmembrane-protein Smoothened (SMO) by PTCH.

HHIP (Hedgehog-interacting protein) [extracellular] down-regulates the activity of SHH [extracellular] by binding.
  Evidence (PMID 10050855; Mus musculus): Hip encodes a membrane glycoprotein that binds to all three mammalian hedgehog proteins with an affinity comparable to that of ptc-1. our findings support a model in which hip attenuates hedgehog signalling as a result of binding to hedgehog proteins: a negative regulatory feedback loop established in this way could thus modulate the responses to any hedgehog signal.

HHIP [extracellular] down-regulates the activity of IHH [extracellular] by binding.
  Evidence (PMID 10050855; Mus musculus): Hip encodes a membrane glycoprotein that binds to all three mammalian hedgehog proteins with an affinity comparable to that of ptc-1. our findings support a model in which hip attenuates hedgehog signalling as a result of binding to hedgehog proteins: a negative regulatory feedback loop established in this way could thus modulate the responses to any hedgehog signal.

Cyclopamine (chemical) down-regulates SMO [receptor] by chemical inhibition.
  Evidence (Other; Homo sapiens; Selleck)

GSK3B (Glycogen synthase kinase-3 beta) destabilizes GLI2 [nuclear factor] by phosphorylation at Ser832 (GISPYFSsRRSSEAS).
  Evidence (PMID 16611981; Homo sapiens, HEK-293 cell): The degradation of Gli2 requires the phosphorylation of a cluster of numerous serine residues in its carboxyl terminus by protein kinase A and subsequently by casein kinase 1 and glycogen synthase kinase 3.

GSK3B destabilizes GLI3 [nuclear factor] by phosphorylation.
  Evidence (PMID 16885213; Mus musculus): Gli2 and Gli3 (in vertebrates) are phosphorylated by protein kinase A and glycogen synthase kinase-3_ and are proteolytically processed

DISP1 (Protein dispatched homolog 1) up-regulates the activity of SHH [extracellular] by binding.
  Evidence (PMID 22902404; Homo sapiens, HEK-293 cell): We show that the vertebrate homologue, dispatched-a (dispa) interacts with human sonic hedgehog (hshh) via its cholesterol anchor, and that this interaction is necessary for hshh secretion. binding to dispa is necessary but not sufficient for hshh secretion

PTCH1 (Protein patched homolog 1) [receptor] down-regulates the activity of SMO [receptor] by binding.
  Evidence (PMID 14556242; Homo sapiens): In the responding cell, active Hedgehog binds to its receptor Patched, a 12-pass transmembrane protein, which frees Smoothened, an adjacent 7-pass transmembrane protein, for downstream signaling.Thus, a balance is created by the antagonism of Hedgehog and Patched, whose relative concentrations alternate with respect to each other.

SMO (Protein smoothened) [receptor] up-regulates the activity of GNAI2 by binding.
  Evidence (PMID 16885213; Mus musculus, MEF cell): Using this assay we determined that mouse Smo couples to all members of the Gi family but does not couple to those of other G protein families.
  Evidence (PMID 23074268; Homo sapiens): it was proposed that Smo might signal through activation of Gi proteins to reduce PKA activity.

SMO [receptor] down-regulates the activity of SUFU by binding.
  Evidence (PMID 22114142; Homo sapiens, fibroblast): In addition to activating g(i), smo signals through its c-terminal tail to inhibit suppressor of fused, resulting in stabilization and activation of the gli family of transcription factors, which execute a transcriptional response to so-called canonical hh signaling.

SMO [receptor] up-regulates the activity of KIF7 by relocalization.
  Evidence (PMID 19666503; Mus musculus): Here, we demonstrate that Kif7, a mammalian homologue of Drosophila Costal2 (Cos2), is a cilia-associated protein that regulates signaling from the membrane protein Smoothened (Smo) to Gli transcription factorsIn response to activation of Smo Kif7 at the cilia tip may antagonize Sufu to promote activation of Gli proteins.

GLI2 (Transcription activator GLI2) [nuclear factor] increases the expression of HHIP [extracellular] by transcriptional regulation (indirect).
  Evidence (PMID 16571352; Mus musculus, MEF cell): Primary mouse embryonic fibroblasts responded to Shh stimulation with the induction of Hh target genes Gli1, Ptc1, and Hip1.These observations support the previously advanced notion of a functional redundancy or cooperativity between Gli2 and Gli1 in activation of target genes [18] and [43] and indicate a functional cooperation between Gli3 and Gli1.

GLI2 [nuclear factor] increases the expression of PTCH1 [receptor] by transcriptional regulation (indirect).
  Evidence (PMID 16571352; Mus musculus, MEF cell): Primary mouse embryonic fibroblasts responded to Shh stimulation with the induction of Hh target genes Gli1, Ptc1, and Hip1.These observations support the previously advanced notion of a functional redundancy or cooperativity between Gli2 and Gli1 in activation of target genes [18] and [43] and indicate a functional cooperation between Gli3 and Gli1.

GLI2 [nuclear factor] increases the expression of GLI1 [nuclear factor] by transcriptional regulation (indirect).
  Evidence (PMID 16571352; Mus musculus, MEF cell): Primary mouse embryonic fibroblasts responded to Shh stimulation with the induction of Hh target genes Gli1, Ptc1, and Hip1.These observations support the previously advanced notion of a functional redundancy or cooperativity between Gli2 and Gli1 in activation of target genes [18] and [43] and indicate a functional cooperation between Gli3 and Gli1.

GLI3 (Transcription activator GLI3) [nuclear factor] increases the expression of PTCH1 [receptor] by transcriptional regulation (indirect).
  Evidence (PMID 16571352; Mus musculus, MEF cell): Primary mouse embryonic fibroblasts responded to Shh stimulation with the induction of Hh target genes Gli1, Ptc1, and Hip1.These observations support the previously advanced notion of a functional redundancy or cooperativity between Gli2 and Gli1 in activation of target genes [18] and [43] and indicate a functional cooperation between Gli3 and Gli1.
  Evidence (PMID 17419683; Homo sapiens): Binding of n-shh to ptch1 inhibits repression of smo, leading to activationof some genes and de-repression of others through the effects of smo on the gli family of transcription factors.

GLI3 [nuclear factor] represses the expression of GLI1 [nuclear factor] by transcriptional regulation (indirect).
  Evidence (PMID 16571352; Mus musculus, MEF cell): The basal expression of Gli1, Ptc1, and Hip1 was positively associated with the loss of Gli3 alleles.These findings implicate Gli3 as a repressor of Hh target gene expression.

GNAI2 (Guanine nucleotide-binding protein G(i) subunit alpha-2) down-regulates the activity of ADCY1 by binding.
  Evidence (PMID 19703466; Homo sapiens): Adenylate cyclase is regulated by stimulatory hormones through Gs(alpha s beta gamma) and inhibitory hormones through Gi(alpha i beta gamma)

KIF7 (Kinesin-like protein KIF7) stabilizes GLI3 [nuclear factor] by binding.
  Evidence (PMID 19592253; Mus musculus): These results suggest a role for Kif7 in coordinating Hh signal transduction at the tip of cilia and preventing Gli3 cleavage into a repressor form in the presence of Hh.

KIF7 stabilizes GLI2 [nuclear factor] by binding.
  Evidence (PMID 19549984; Homo sapiens): Kif7 physically interacted with Gli transcription factors and controlled their proteolysis and stability, and acted both positively and negatively in Hh signaling.

KIF7 stabilizes GLI1 [nuclear factor] by binding.
  Evidence (PMID 19549984; Mus musculus): Kif7 physically interacted with Gli transcription factors and controlled their proteolysis and stability, and acted both positively and negatively in Hh signaling.

SUFU (Suppressor of fused homolog) down-regulates GLI3 [nuclear factor] by relocalization.
  Evidence (PMID 10564661; Homo sapiens, prostate gland cancer cell, melanoma cell, glioblastoma cell): Su(fu) is a negative regulator of shh that interacts with all three gli proteins to retain them in the cytosol.

SUFU down-regulates the activity of GLI2 [nuclear factor] by relocalization.
  Evidence (PMID 16316410; Mus musculus): We demonstrate here that Su(fu) prevents the nuclear accumulation of Gli1 and Gli2 through multiple mechanisms

SUFU down-regulates the activity of GLI3 [nuclear factor] by relocalization.
  Evidence (PMID 10433919; Mus musculus): Regulation of Gli2 and Gli3 activities by an amino-terminal repression domain: implication of Gli2 and Gli3 as primary mediators of Shh signaling

SUFU down-regulates the activity of GLI1 [nuclear factor] by binding.
  Evidence (PMID 15367681): Here we characterize structural and functional determinants of Su(fu) required for Gli regulation and show that Su(fu) contains at least two distinct domains: a highly conserved carboxy-terminal region required for binding to the amino-terminal ends of the Gli proteins and a unique amino-terminal domain that binds the carboxy-terminal tail of Gli1. While each domain is capable of binding to different Gli1 regions independently, interactions between Su(fu) and Gli1 at both sites are required for cytoplasmic tethering and repression of Gli1

GLI1 (Transcription activator GLI1) [nuclear factor] increases the expression of HHIP [extracellular] by transcriptional regulation (indirect).
  Evidence (PMID 16571352; Mus musculus, MEF cell): Primary mouse embryonic fibroblasts responded to Shh stimulation with the induction of Hh target genes Gli1, Ptc1, and Hip1.These observations support the previously advanced notion of a functional redundancy or cooperativity between Gli2 and Gli1 in activation of target genes [18] and [43] and indicate a functional cooperation between Gli3 and Gli1.

GLI1 [nuclear factor] increases the expression of PTCH1 [receptor] by transcriptional regulation (indirect).
  Evidence (PMID 16571352; Mus musculus, MEF cell): Primary mouse embryonic fibroblasts responded to Shh stimulation with the induction of Hh target genes Gli1, Ptc1, and Hip1.These observations support the previously advanced notion of a functional redundancy or cooperativity between Gli2 and Gli1 in activation of target genes [18] and [43] and indicate a functional cooperation between Gli3 and Gli1.
  Evidence (PMID 19860666; Homo sapiens, breast cancer cell, lung cancer cell): Gli activators bind to gaccaccca motif to regulate transcription of gli1, ptch1, ptch2, hhip1, mycn, ccnd1, ccnd2, bcl2, cflar, foxf1, foxl1, prdm1 (blimp1), jag2, grem1, and follistatin

GLI1 [nuclear factor] up-regulates Cell_growth (phenotype) (indirect).
  Evidence (PMID 3563490; Homo sapiens): The gli gene is a member of a select group of cellular genes that are genetically altered in primary human tumors.

ADCY1 (Adenylate cyclase type 1) up-regulates 3',5'-cyclic AMP (small molecule) by chemical modification.
  Evidence (PMID 22863277; Homo sapiens): To further explore the role of camp signaling in the hippo pathway, we treated cells with forskolin, an activator of adenylyl cyclase that results in cAMP production.
  Evidence (PMID 17251915; Homo sapiens): Typically Gas stimulates adenylyl cyclase and increases levels of cyclic amp (camp), whereas galfai inhibits adenylyl cyclase and lowers camp levels, and members of the galfaq family bind to and activate phospholipase c (plc), which cleaves phosphatidylinositol bisphosphate (pip2) into diacylglycerol and inositol triphosphate (ip3). The gbeta subunits and ggamma subunits function as a dimer to activate many molecules, including phospholipases, ion channels and lipid kinases.

3',5'-cyclic AMP (small molecule) up-regulates PRKACA by chemical activation.
  Evidence (PMID 22863277; Homo sapiens, HEK-293 cell): The cAMP signaling cascade can activate protein kinase a (PKA)
  Evidence (PMID 16293724; Homo sapiens): Pge2 receptors are coupled to the G protein Gs, which causes accumulation of cyclic adenosine monophosphate (cAMP) and activates protein kinase a (PKA), we confirmed that PGE2 treatment or transfection of cells with the active catalytic subunit of PKA also stimulated the activity of a cAMP-responsive-element driven reporter gene (CRE-luc).

PRKACA (cAMP-dependent protein kinase catalytic subunit alpha) down-regulates the quantity of GLI3 [nuclear factor] by phosphorylation at Ser980 (VHAPRRCsDGGAHGY), Ser1006 (GHGVRRAsDPVRTGS), Ser865 (YLSSRRSsGISPCFS), Ser877 (CFSSRRSsEASQAEG), Ser907 (TDASRRSsEASQSDG), Ser849 (NMLNRRDsSASTISS).
  Evidence (PMID 10693759; Homo sapiens): Ci/gli zinc finger proteins mediate the transcriptional effects of hedgehog protein signals. In drosophila, ci action as transcriptional repressor or activator is contingent upon hedgehog-regulated, pka-dependent proteolytic processingall six pka phosphorylation sites are required for processing of gli3.

PRKACA down-regulates GLI2 [nuclear factor] by phosphorylation.
  Evidence (PMID 17419683; Homo sapiens): In the absence of hh ligands, cubitus interruptus (in drosophila) and gli2 and gli3 (in vertebrates) are phosphorylated by protein kinase a and glycogen synthase kinase-3beta and are proteolytically processed in vertebrates, pka-mediated phosphorylation of gli2 and gli3 initiates a phosphorylation cascade that leads to processing into repressors of transcription or frank degradation
  Evidence (PMID 16885213; Homo sapiens): In the absence of hh ligands, cubitus interruptus (in drosophila) and gli2 and gli3 (in vertebrates) are phosphorylated by protein kinase a and glycogen synthase kinase-3beta and are proteolytically processed in vertebrates, pka-mediated phosphorylation of gli2 and gli3 initiates a phosphorylation cascade that leads to processing into repressors of transcription or frank degradation

PRKACA stabilizes SUFU by phosphorylation at Ser342 (LAHDRAPsRKDSLES).
  Evidence (PMID 21317289; Homo sapiens): We report that Sufu is phosphorylated at Ser-342 and Ser-346 by GSK3? and cAMP-dependent protein kinase A (PKA), respectively, and phosphorylation at this dual site stabilizes Sufu against Shh signaling-induced degradation.

Genes: ADCY1, DISP1, GLI1, GLI2, GLI3, GNAI2, GSK3B, HHIP, IHH, KIF7, PRKACA, PTCH1, SHH, SMO, SUFU